Developmental Pathways Activated in Melanocytes and Melanoma
Developmental Pathways Activated in Melanocytes and Melanoma. Jianglan Liu, et al. Arch Biochem Biophys. ;0:13-21. PMC4221383, F3

Binding of endothelins to their receptors initiates a series of intracellular signal transduction events via heterotrimetic G-proteins. Activation of Ednr leads to the activation of phospholipase Cβ, inhibition of adenyl cyclase, activation of plasma membrane Ca2+ channels, and activation of non-receptor tyrosine kinases. In melanocytes, binding of Edn1 or Edn3 to Ednrb causes the activation of the pathways that include protein kinase C (PKC), mitogen-activated protein kinase (MAPK) and Raf-1.

Possible Homo sapiens genes, matched automatically to the figure's text: EDN1, EDNRB, RAF1, MAK
